BAR and ER signalling through caveolae
Molecular pathways of oestrogen receptors and β‐adrenergic receptors in cardiac cells: Recognition of their similarities, interactions and therapeutic value. J.O. Machuki, et al. Acta Physiol (Oxf). 2018 Feb;222(2):e12978. PMC5813217, Figure 3

βAR and ER signalling through caveolae. In this view, β2AR associates with caveolin 3 and LTCC to transduce signals that increase cellular Ca2+. β1AR interacts with caveolin 3 and AC V to induce LTCC current. Caveolin 1 interacts with β3AR and governs its ability to couple to Gαi. ERα colocalizes with caveolin 1 and signals through Gαi and activates eNOS pathway. ERβ mediates the activation of eNOS by oestrogen in the caveolae. AC V: adenylyl cyclase V; ERα: oestrogen receptor alpha; ERβ: oestrogen receptor beta; eNOS: endothelial nitric oxide synthase; LTCC: L‐type calcium channel

Automatic matches of the figure's words to Homo sapiens gene names (unchecked): GNAT2, NOS3, GNAT1, ADRB2, GNAO1, GNAI3, GNAI1, GNAZ, GNAI2, GNAT3, ESR1, ESR2
